Systematic illustration of PGRN-mediated signaling pathways
Progranulin: a Conductor of a Receptors Orchestra and a Therapeutic Target for Multiple Diseases. Yazhou Cui, et al. Cytokine Growth Factor Rev. ;45:53-64. PMC6450552, Figure 2

The functional pluripotency of PGRN and its associated targeting strategies lie on its motif-dependent activation of various signaling pathways. Associations with different membrane receptors from different families may account for PGRN’s multiple functions under different pathophysiological conditions. For instance, in the course of inflammation, PGRN binds to TNFR1 and activates ERK and PI3K/AKT pathways, leading to the inhibition of TNF-α induced NF-κB inflammatory pathway, whereas PGRN also directly binds to TNFR2 with high affinity and promotes Treg cell differentiation by activating JNK-Stat3/Foxo4 signal cascade. PGRN binding to TLR9 in the endosome plays key roles in innate immunity against bacterial infection. Interactions with sortilin and Notch receptors play important roles in PGRN’s protective role in neurons, particularly in preventing neuronal degeneration. EphA2 may be also involved in PGRN-mediated cell proliferation during carcinogenesis. In addition to functioning as a growth factor-like molecule extracellularly, PGRN also acts as a cytoplasmic co-chaperone intracellularly to assist lysosomal enzyme trafficking, and absence of this function leads to various lysosome storage diseases. The CRD and EGF-like domains in various receptors, which are probably involved in their interactions with PGRN, are indicated.

Text mining of the figure suggests these Homo sapiens genes: DLK1, EPHA2, STAT3, FOXO4
